Pathway figure: Differential Gene Expression Associated with Idiopathic Epilepsy in Belgian Shepherd Dogs
Paper: Differential Gene Expression Associated with Idiopathic Epilepsy in Belgian Shepherd Dogs. Nathan Kinsey, et al. Genes (Basel). 2024 Nov;15(11). PMC11593353, F2
Automatic matches of the figure's words to Homo sapiens gene names (unchecked): IRF9, STAT1, STAT2

Caption: The impact of retinoic acid on neuronal activity and the IFN signaling pathway [50]
